Organism: Pseudomonas aeruginosa PAO1
Location: Outer Membrane
General function: single-species biofilm formation
Specific function: protein transmembrane transporter activity

## Gene Ontology
Component: type V protein secretion system complex
Function: protein transmembrane transporter activity
Process: single-species biofilm formation

Protein: cyclic diguanylate-regulated TPS partner B, CdrB (cdrB, PA4624)